# deleted in lung and esophageal cancer protein 1
KEGG ortholog K25548
Symbol: DLEC1

## Functional classification
KEGG Orthology (KO) > Brite Hierarchies > Protein families: signaling and cellular processes > Cilium and associated proteins
Cilium and associated proteins > Motile cilia and associated proteins > Sperm associated proteins

## Genes in model organisms
Homo sapiens (human): DLEC1
Mus musculus (house mouse): Dlec1
Rattus norvegicus (rat): Dlec1
Danio rerio (zebrafish): dlec1

## References
Daigo Y et al. Molecular cloning of a candidate tumor suppressor gene, DLC1, from chromosome 3p21.3. Cancer Res 59:1966-72 (1999)
